Atrx (MGI:MGI:103067)
Organism: Mus musculus
Type: Gene Ontology causal activity model

Annotated activities:
- Atrx has chromatin binding [PMID 15522233]
- Atrx acts causally upstream of or within seminiferous tubule development [PMID 21427128]
- Atrx acts causally upstream of or within chromosome organization involved in meiotic cell cycle [PMID 15242786]
- Atrx acts causally upstream of or within multicellular organism growth [PMID 24386478]
- Atrx acts causally upstream of or within meiotic spindle organization [PMID 15242786]
- Atrx acts causally upstream of or within positive regulation of transcription by RNA polymerase II (occurs in Sertoli cell; input Rhox5) [PMID 21427128]
- Atrx acts causally upstream of or within post-embryonic forelimb morphogenesis [PMID 24386478]
- Atrx acts causally upstream of or within Sertoli cell development [PMID 21427128]
- Atrx acts causally upstream of or within forebrain development (results in development of cerebral cortex marginal layer) [PMID 15668733]
- Atrx acts causally upstream of or within spermatogenesis [PMID 21427128]
- Atrx has protein binding; input Mecp2 [PMID 17296936]
- Atrx has protein binding; input Cbx5 [PMID 8978696]
- Atrx has protein binding; input Cbx1 [PMID 8978696]
- Atrx has protein binding; input Daxx [PMID 15252119]
- Atrx has protein binding; input Ar [PMID 21427128]
Other statements:
- Atrx (located in chromosome, telomeric region) [PMID 26159997]
- Atrx (located in condensed chromosome, centromeric region) [PMID 15242786]
- Atrx (located in heterochromatin) [PMID 17296936]
- Atrx (located in nuclear chromosome) [PMID 11555636]
- Atrx (located in nucleus) [PMID 17296936]
- Atrx (located in pericentric heterochromatin) [PMID 15242786]